(Gal)4 (Glc)1 (Cer)1
KEGG glycan G00106

Properties
* Mass: 810.7 (Cer)
* Composition: (Gal)4 (Glc)1 (Cer)1

Pathways
* Glycosphingolipid biosynthesis - globo and isoglobo series (map00603)

Classification
* Lipids > SP  Sphingolipids > SP05 Neutral glycosphingolipids > SP0502 Galalpha1-4Galbeta1-4Glc- (Globo series)

Cross-references
* CCSD
* GlyTouCan: G71230WH
* LIPIDMAPS: LMSP0502AM00
* JCGGDB: JCGG-STR010587
